MNXR176704: L-serine-phosphatidylethanolamine phosphatidyltransferase

Reaction: H(+) (MNXM1) + PE(20:2(11Z,14Z)/18:2(9Z,12Z)) (MNXM32611) + L-serine (MNXM737787) = ethanolamine (MNXM218) + PS(20:2(11Z,14Z)/18:2(9Z,12Z)) (MNXM32612)
Mass and charge balanced.
EC numbers: 2.7.8.29 (L-serine-phosphatidylethanolamine phosphatidyltransferase)

The same reaction in each source database:
- ModelSEED rxn23690 (L-serine-phosphatidylethanolamine phosphatidyltransferase; L-1-phosphatidylethanolamine:L-serine phosphatidyltransferase; PTDSS2 (gene name); RXN-1382.c.metaexp.CPD-8387_CPD-8401; phosphatidylserine synthase 2; serine-exchange enzyme II): L-Serine + 1-(11Z,14Z-eicosadienoyl)-2-(9Z,12Z-octadecadienoyl)-sn-glycero-3-phosphoethanolamine = Aminoethanol + 1-(11Z,14Z-eicosadienoyl)-2-(9Z,12Z-octadecatrienoyl)-sn-glycero-3-phosphoserine
- ModelSEED rxn37209 (L-serine-phosphatidylethanolamine phosphatidyltransferase; L-1-phosphatidylethanolamine:L-serine phosphatidyltransferase; PTDSS2 (gene name); RXN-1382.e.metaexp.CPD-8387_CPD-8401; phosphatidylserine synthase 2; serine-exchange enzyme II): L-Serine + 1-(11Z,14Z-eicosadienoyl)-2-(9Z,12Z-octadecadienoyl)-sn-glycero-3-phosphoethanolamine = Aminoethanol + 1-(11Z,14Z-eicosadienoyl)-2-(9Z,12Z-octadecatrienoyl)-sn-glycero-3-phosphoserine
